CMTM8 (CKLF-like MARVEL transmembrane domain containing 8)
Signalling relations curated in SPIKE. Organism: Homo sapiens.

- Interacts with: EGFR [PMID 16263120]